MNXR130749: reaction in the MetaNetX namespace

Reaction: AVQSKPPSKRDPPKKQ (MNXM167146) + TD (MNXM728449) = AVQSKPPSKRDPPKKQTD (MNXM167147) + H2O (WATER)
Not balanced or not checked.
Compounds:
- AVQSKPPSKRDPPKKQ (MNXM167146; sabiorkM:26913)
- TD (MNXM728449; sabiorkM:26910)
- AVQSKPPSKRDPPKKQTD (MNXM167147; sabiorkM:26914)
- H2O (WATER; mnx:WATER), H2O, charge 0, SMILES [H]O[H]
EC numbers: 3.4

The same reaction in each source database:
- SABIO-RK 11735: H2O + AVQSKPPSKRDPPKKQTD = TD + AVQSKPPSKRDPPKKQ
